Candidate Homo sapiens genes, from OCR of the figure and alias matching: IL1B, TGFBR1, PI3, SMAD2, ACVRL1, SMAD5, SMAD1, CCL2, CCR2
Candidate Mus musculus genes, from OCR of the figure and alias matching: Tgfbr1, Smad2, Ecs, Acvrl1, Smad5, Smad1, Ccl2, Ccr2

Caption: Signaling pathways in response to binding of cytokines to receptors. A IL-1α and IL-1β combine with IL-1 receptor (IL-1R) to up-regulate the activity of caspase-1 and caspase-9; B TNF-α combines with TNF receptor (TNFR) to activate caspase-3, caspase-8 and caspase-9, and activate the NF-κB and JAK/STAT signaling pathways; C IL-6 combines with IL-6 receptor (IL-6R) to activate the JAK/STAT signaling pathway; D IL-12 combines with IL-12 receptor (IL-12R) to activate the JAK/STAT signaling pathway; E VEGF combines with VEGFR2 to activate the PI3K/Akt signaling pathway; F TGF-β combines with TGFBR1/ALK5 receptor to inhibit activation of endothelial cells (ECs) by the Smad2/3 cascade; TGF-β combines with ACVRL1/ALK1 receptor to stimulate proliferation of ECs by the Smad1/5 cascade; G MCP-1/CCL2 combines with high affinity C–C chemokine receptor type 2 (CCR2) to induce monocyte macrophage recruitment
Paper: Cytokine storm: behind the scenes of the collateral circulation after acute myocardial infarction. Weixin He, et al. Inflamm Res. 2022 Jul 25 ;71(10-11):1143-1158. PMC9309601, F2
Pathway figure: Cytokine storm: behind the scenes of the collateral circulation after acute myocardial infarction
